(Gal)2 (GlcNAc)2 (Neu5Ac)2 (Ser/Thr)1
KEGG glycan G04729

## Properties
Mass: 1313.2 (Ser/Thr)
Composition: (Gal)2 (GlcNAc)2 (Neu5Ac)2 (Ser/Thr)1

## Cross-references
CCSD
GlyTouCan: G30917PU
JCGGDB: JCGG-STR026692
